16:1-delta9-CoA (cpd22622) in ModelSEED biochemistry

formula C37H60N7O17P3S, charge -4, mass 1003.0; SMILES CCCCCC/C=C\CCCCCCCC(=O)SCCNC(=O)CCNC(=O)[C@H](O)C(C)(C)COP(=O)([O-])OP(=O)([O-])OC[C@H]1O[C@@H](n2cnc3c(N)ncnc32)[C@H](O)[C@@H]1OP(=O)([O-])[O-]; InChIKey QBYOCCWNZAOZTL-MDMKAECGSA-J

Synonyms: (9Z)-hexadec-9-enoyl-CoA; (9Z)-hexadecenoyl-CoA; (Z)-hexadec-9-enoyl-CoA tetraanion; (Z)-hexadec-9-enoyl-CoA(4-); (Z)-hexadec-9-enoyl-coenzyme A tetraanion; (Z)-hexadec-9-enoyl-coenzyme A(4-); 16:1-delta9-CoA(4-); 9Z-hexadecenoyl-CoA(4-)

MetaCyc CPD-10269; ChEBI 61540

Formed in:
- O2 + 2 H+ + Palmitoyl-CoA + 2 FERROCYTOCHROME-B5 <=> 2 H2O + 16:1-delta9-CoA + 2 FERRICYTOCHROME-B5 (rxn21018, EC 1.14.99.1)
- ATP [inside] + CoA [inside] + H+ [outside] + Palmitoleic acid [outside] <=> PPi [inside] + AMP [inside] + H+ [inside] + 16:1-delta9-CoA [inside] (rxn44174)
- (2E)-Hexadecenoyl-CoA <=> 16:1-delta9-CoA (rxn49844)
- ATP + CoA + Palmitoleic acid <=> PPi + AMP + 16:1-delta9-CoA (rxn50217)
- O2 + 2 H+ + Palmitoyl-CoA + 2 Fe(II)-[cytochrome b5] <=> 2 H2O + 16:1-delta9-CoA + 2 Fe(III)-[cytochrome b5] (rxn50574)
- FADH2 + (2E,9Z)-hexadecenoyl-CoA => FAD + 16:1-delta9-CoA (rxn51264)
- NADPH + O2 + H+ + Palmitoyl-CoA => 2 H2O + NADP + 16:1-delta9-CoA (rxn58151)
Consumed in:
- H2O + 16:1-delta9-CoA => CoA + H+ + Palmitoleic acid (rxn21016, EC 3.1.2.-)
- 16:1-delta9-CoA <=> 2 H+ + 16:2-delta9,12-CoA (rxn25703, EC 1.14.99.-)
- 3 H+ + 3 Malonyl-CoA + 16:1-delta9-CoA <=> 4 CoA + 3 CO2 + 2,4-dihydroxy-6-[(8Z)-pentadec-8-en-1-yl]benzoate (rxn28844)
- 2 H+ + Glycerol-3-phosphate + 16:1-delta9-CoA <=> CoA + 1-(9Z-hexadecenoyl)-glycero-3-phosphate (rxn28967, EC 2.3.1.15)
- Acetyl-CoA + 16:1-delta9-CoA <=> CoA + 3-oxo-(11Z)-octadecenoyl-CoA (rxn41078)
- 16:1-delta9-CoA + (Z)-11-octadecenoic acylglycerol 3-phosphate <=> CoA + 1-(11Z-octadecenoyl)-2-(9Z-hexadecenoyl)-sn-glycerol-3-phosphate (rxn42525)
- 16:1-delta9-CoA + ETF-Oxidized <=> ETF-Reduced + (2E,9Z)-hexadecenoyl-CoA (rxn42884)
- Myosin light chain + 16:1-delta9-CoA <=> CoA + Wnt-Protein-O-9Z-hexadecenoyl-L-serine (rxn44638, EC 2.3.1.250)
- 1-tetradecanoyl-sn-glycerol 3-phosphate + 16:1-delta9-CoA <=> CoA + 1-myristoyl-2-palmitoleoyl phosphatidate (rxn45173)
- O2 + 2 H+ + 16:1-delta9-CoA + 2 FERROCYTOCHROME-B5 <=> 2 H2O + 16:2-delta9,12-CoA + 2 FERRICYTOCHROME-B5 (rxn45453)
- 1-Palmitoylglycerol 3-phosphate + 16:1-delta9-CoA <=> CoA + 1-hexadecanoyl-2-(9Z-hexadecenoyl)--sn-glycerol-3-phosphate (rxn48130)
- NADPH + H+ + D-methylmalonyl-CoA + 16:1-delta9-CoA => NADP + 2 CoA + CO2 + 2-methyl-octadec-2,9-dienoate (rxn48188, EC 2.3.1.M8)
- 1-Palmitoylglycerophosphocholine + 16:1-delta9-CoA <=> CoA + 1-hexadecanoyl-2-(9Z-hexadecenoyl)-sn-glycero-3-phosphocholine (rxn50630)
- 16:1-delta9-CoA + 1-(9Z-octadecenoyl)-sn-glycero-3-phospho-L-serine <=> CoA + 1-(9Z-octadecenoyl)-2-(9Z-hexadecenoyl)-sn-glycero-3-phospho-L-serine (rxn50646)
- 16:1-delta9-CoA + 1-16:0-lysoPE <=> CoA + phosphatidylethanolamine (1-palmitoyl, 2-palmitoleoyl) (rxn50650)
- 16:1-delta9-CoA + a 1-acyl-sn-glycero-3-phosphocholine <=> CoA + 1-acyl-2-(9Z)-hexadecenoyl-sn-glycero-3-phosphocholine (rxn50711)
- 16:1-delta9-CoA + a 1-acyl-sn-glycero-3-phosphoethanolamine <=> CoA + 1-acyl-2-(9Z)-hexadecenoyl-sn-glycero-3-phosphoethanolamine (rxn50712)
- 16:1-delta9-CoA + a 1-acyl-sn-glycero-3-phospho-L-serine <=> CoA + 1-acyl-2-(9Z)-hexadecenoyl-sn-glycero-3-phosphoserine (rxn50715)
- Hexadecanol + 16:1-delta9-CoA <=> CoA + 1-O-hexadecyl (9Z)-hexadecenoate (rxn50785)
- O2 + 2 H+ + 16:1-delta9-CoA + Donor-H2 <=> 2 H2O + 16:2-delta9,12-CoA + Sulfur-Acceptors (rxn51037)
- H+ + Malonyl-CoA + 16:1-delta9-CoA <=> CoA + CO2 + 3-oxo-(11Z)-octadecenoyl-CoA (rxn51038)
- 1-Acyl-sn-glycerol 3-phosphate + 16:1-delta9-CoA <=> CoA + 1-(9Z-octadecenoyl)-2-(9Z-hexadecenoyl)-sn-glycero-3-phosphate (rxn51120)
- 16:1-delta9-CoA + 1-(9Z-octadecenoyl)-sn-glycero-3-phosphoethanolamine <=> CoA + 1-(9Z)-octadecenoyl-2-(9Z)-hexadecenoyl-sn-glycero-3-phosphoethanolamine (rxn51510)
- Glycerol-3-phosphate + 16:1-delta9-CoA <=> CoA + 1-(9Z-hexadecenoyl)-sn-glycero-3-phosphate (rxn51866)
- O2 + 2 H+ + 16:1-delta9-CoA + 2 Fe(II)-[cytochrome b5] <=> 2 H2O + 16:2-delta9,12-CoA + 2 Fe(III)-[cytochrome b5] (rxn52022)
- 16:1-delta9-CoA + 1,2-dipalmitoylglycerol <=> CoA + 1,2-dihexadecanoyl-3-(9Z-hexadecenoyl)-sn-glycerol (rxn52154)
- H+ + 16:1-delta9-CoA + oxidized [electron-transfer flavoprotein] <=> Reduced electron-transferring flavoprotein + (2E,9Z)-hexadecenoyl-CoA (rxn52440)
- Glycine + 16:1-delta9-CoA <=> CoA + H+ + N-(9Z-hexadecenoyl)-glycine (rxn53136)
- Glycerophosphocholine + 16:1-delta9-CoA <=> CoA + (9Z-hexadecenoyl)-sn-glycero-3-phosphocholine (rxn54053)
- Cholesterol + 16:1-delta9-CoA <=> CoA + cholesteryl (9Z)-hexadecenoate (rxn55657)
- H2O + 16:1-delta9-CoA => Adenosine 3-5-bisphosphate + 2 H+ + S-(9Z-hexadecenoyl)-4'-phosphopantetheine (rxn56340)
- 3-Dehydrosphinganine + 16:1-delta9-CoA <=> CoA + H+ + N-(9Z-hexadecenoyl)-3-oxosphinganine (rxn56914)